[HypC/HypD dimer]-Fe-CO (cpd48780) in ModelSEED biochemistry

formula CH3FeOR2S2, charge 3; SMILES *[SH]~[Fe+2](~[CH]#[O+])~[SH]*

MetaCyc HypCD-Dimer-Fe-CO

Formed in:
- ATP + 2 RH + a [HypC/HypD dimer]-Fe-CO2 <=> ADP + Phosphate + H+ + 2 Acceptor + [HypC/HypD dimer]-Fe-CO (rxn57372)
Consumed in:
- 2 HypE-S-cyanate + [HypC/HypD dimer]-Fe-CO <=> [HypCDE]-Fe(CO)(CN)2 (rxn57654)